Fatty acid elongation in an unnamed organism
Subsystem of Jerby2010_Liver_Metabolism (BioModels MODEL1009150002), a genome-scale metabolic model of an unnamed organism. It holds 25 reactions and 5 genes.

1. fatty acyl-CoA desaturase (n-C18:2CoA -> n-C18:3CoA)
   H+ + linoleic coenzyme A + NADH + O2 => 2 H2O + gamma-linolenoyl-CoA + NAD+  (cytoplasm)
   Genes: 9415.1

2. fatty-acyl-CoA elongation (n-C18:3CoA)
   5 H+ + gamma-linolenoyl-CoA + Malonyl-CoA + 4 NADPH + O2 => CO2 + CoA + dihomo-gamma-linolenyl coenzyme A + 3 H2O + 4 NADP+  (cytoplasm)
   Genes: 6785.1

3. fatty acyl-CoA desaturase (n-C20:3CoA -> n-C20:4CoA)
   dihomo-gamma-linolenyl coenzyme A + H+ + NADH + O2 => C20:4-CoA + 2 H2O + NAD+  (cytoplasm)
   Genes: 3992.1

4. fatty-acyl-CoA elongation (n-C20:4CoA)
   C20:4-CoA + 5 H+ + Malonyl-CoA + 4 NADPH + O2 => adrenyl coenzyme A + CO2 + CoA + 3 H2O + 4 NADP+  (cytoplasm)
   Genes: 6785.1

5. fatty acyl-CoA synthase (n-C8:0CoA), lumped reaction, EC 2.3.1.86
   Acetyl-CoA + 9 H+ + 3 Malonyl-CoA + 6 NADPH => 3 CO2 + 3 CoA + 3 H2O + 6 NADP+ + Octanoyl-CoA (n-C8:0CoA)  (cytoplasm)
   Genes: 2194.1

6. fatty acyl-CoA synthase (n-C10:0CoA), EC 2.3.1.86
   3 H+ + Malonyl-CoA + 2 NADPH + Octanoyl-CoA (n-C8:0CoA) => CO2 + CoA + Decanoyl-CoA (n-C10:0CoA) + H2O + 2 NADP+  (cytoplasm)
   Genes: 2194.1

7. fatty-acyl-CoA synthase (n-C12:0CoA), EC 2.3.1.86
   Decanoyl-CoA (n-C10:0CoA) + 3 H+ + Malonyl-CoA + 2 NADPH => CO2 + CoA + Dodecanoyl-CoA (n-C12:0CoA) + H2O + 2 NADP+  (cytoplasm)
   Genes: 2194.1

8. fatty-acyl-CoA synthase (n-C14:0CoA), EC 2.3.1.86
   Dodecanoyl-CoA (n-C12:0CoA) + 3 H+ + Malonyl-CoA + 2 NADPH => CO2 + CoA + H2O + 2 NADP+ + Tetradecanoyl-CoA (n-C14:0CoA)  (cytoplasm)
   Genes: 2194.1

9. fatty-acyl-CoA synthase (n-C16:0CoA), EC 2.3.1.86
   3 H+ + Malonyl-CoA + 2 NADPH + Tetradecanoyl-CoA (n-C14:0CoA) => CO2 + CoA + H2O + 2 NADP+ + Palmitoyl-CoA (n-C16:0CoA)  (cytoplasm)
   Genes: 2194.1

10. palmitoyl-CoA desaturase (n-C16:0CoA -> n-C16:1CoA)
   H+ + NADH + O2 + Palmitoyl-CoA (n-C16:0CoA) => 2 H2O + Hexadecenoyl-CoA (n-C16:1CoA) + NAD+  (cytoplasm)
   Genes: 6319.1

11. fatty-acyl-CoA synthase (n-C18:0CoA), EC 2.3.1.86
   3 H+ + Malonyl-CoA + 2 NADPH + Palmitoyl-CoA (n-C16:0CoA) => CO2 + CoA + H2O + 2 NADP+ + Stearoyl-CoA (n-C18:0CoA)  (cytoplasm)
   Genes: 2194.1

12. stearoyl-CoA desaturase (n-C18:0CoA -> n-C18:1CoA)
   H+ + NADH + O2 + Stearoyl-CoA (n-C18:0CoA) => 2 H2O + NAD+ + Octadecenoyl-CoA (n-C18:1CoA)  (cytoplasm)
   Genes: 6319.1

13. fatty acyl-CoA desaturase (n-C18:1CoA -> n-C18:2CoA)
   H+ + NADH + O2 + Octadecenoyl-CoA (n-C18:1CoA) => 2 H2O + linoelaidyl coenzyme A + NAD+  (cytoplasm)
   Genes: 9415.1

14. stearoyl-CoA desaturase (n-C18:0CoA -> n-C18:1CoA)
   H+ + NADH + O2 + Stearoyl-CoA (n-C18:0CoA) => 2 H2O + NAD+ + vaccenyl coenzyme A  (cytoplasm)
   Genes: 6319.1

15. fatty acyl-CoA desaturase (n-C18:1CoA -> n-C18:2CoA)
   H+ + NADH + O2 + vaccenyl coenzyme A => 2 H2O + linoelaidyl coenzyme A + NAD+  (cytoplasm)
   Genes: 9415.1

16. stearoyl-CoA desaturase (n-C18:0CoA -> n-C18:1CoA)
   H+ + NADH + O2 + Stearoyl-CoA (n-C18:0CoA) => 2 H2O + NAD+ + trans-Octadec-2-enoyl-CoA  (cytoplasm)
   Genes: 6319.1

17. fatty acyl-CoA desaturase (n-C18:1CoA -> n-C18:2CoA)
   H+ + NADH + O2 + trans-Octadec-2-enoyl-CoA => 2 H2O + linoelaidyl coenzyme A + NAD+  (cytoplasm)
   Genes: 9415.1

18. fatty acyl-CoA desaturase (n-C18:2CoA -> n-C18:3CoA)
   H+ + alpha-Linolenoyl-CoA + NADH + O2 => 2 H2O + NAD+ + stearidonyl coenzyme A  (cytoplasm)
   Genes: 9415.1

19. fatty-acyl-CoA elongation (n-C20:4CoA)
   5 H+ + Malonyl-CoA + 4 NADPH + O2 + stearidonyl coenzyme A => CO2 + CoA + eicosatetranoyl coenzyme A + 3 H2O + 4 NADP+  (cytoplasm)
   Genes: 6785.1

20. fatty acyl-CoA desaturase (n-C20:4CoA -> n-C20:5CoA)
   eicosatetranoyl coenzyme A + H+ + NADH + O2 => 2 H2O + NAD+ + timnodonyl coenzyme A  (cytoplasm)
   Genes: 3992.1

21. fatty-acyl-CoA elongation (n-C20:5CoA)
   5 H+ + Malonyl-CoA + 4 NADPH + O2 + timnodonyl coenzyme A => clupanodonyl CoA + CO2 + CoA + 3 H2O + 4 NADP+  (cytoplasm)
   Genes: 6785.1

22. fatty acyl-CoA desaturase (n-C24:5CoA -> n-C24:6CoA)
   H+ + NADH + O2 + tetracosapentaenoyl coenzyme A, n-3 => 2 H2O + NAD+ + tetracosahexaenoyl coenzyme A  (cytoplasm)
   Genes: 9415.1

23. fatty acyl-CoA desaturase (n-C22:4CoA -> n-C22:5CoA)
   adrenyl coenzyme A + H+ + NADH + O2 => docosa-4,7,10,13,16-pentaenoyl coenzyme A + 2 H2O + NAD+  (peroxisome)

24. b-ketoacyl synthetase (palmitate, n-C16:0), EC 2.3.1.41, 2.3.1.85
   Acetyl-CoA + 20 H+ + 7 Malonyl-CoA + 14 NADPH => 7 CO2 + 8 CoA + 6 H2O + Hexadecanoate (n-C16:0) + 14 NADP+  (cytoplasm)
   Genes: 2194.1

25. fatty acyl-CoA desaturase (n-C22:5CoA -> n-C22:6CoA)
   clupanodonyl CoA + H+ + NADH + O2 => cervonyl coenzyme A + 2 H2O + NAD+  (peroxisome)

Genes: 6785.1, 2194.1, 9415.1, 6319.1, 3992.1